Reaction class: C1b-C4a:S4a+*-*+O4a:C1b-C1b
KEGG reaction class RC01331 (atom-type changes at the reaction centre, the different atoms and the matched atoms)

Substrate-product pairs:
* Taurine / Aminoacetaldehyde

Reactions:
* Taurine + 2-Oxoglutarate + Oxygen <=> Sulfite + Aminoacetaldehyde + Succinate + CO2 (R05320)
